One subsystem of iCBG21FR (BioModels MODEL2102050001), a genome-scale metabolic model of Corynebacterium glutamicum ATCC 13032: 1 reaction and 2 genes.

reaction | equation | compartment | EC | gene rule | PMID
NAD diphosphatase | NAD+ + H2O → AMP + 2 H+ + NMN | cytosol | 3.6.1.9, 3.6.1.22 | lcl_NC_006958_1_prot_WP_011013881_1_754 or lcl_NC_006958_1_prot_WP_011014227_1_1208 | -

Genes: lcl_NC_006958_1_prot_WP_011013881_1_754, lcl_NC_006958_1_prot_WP_011014227_1_1208

Subsystem: G cgb03410